irgf1 (ZFIN:ZDB-GENE-051212-5)
GO-CAM causal activity model. Organism: Danio rerio.

Annotated activities:
- irgf1 has GTP binding [sequence similarity: PMID 16277747]
- irgf1 has GTPase activity [sequence similarity: PMID 16277747]